isoborneol
Apis mellifera, Comparative Toxicogenomics Database, MeSH C022871

Isoborneol results in increased activity of protein:
- HSTRPA (PMID 29445768)

Interactions in context:
- [isoborneol results in increased activity of HSTRPA protein] which results in increased uptake of Calcium (PMID 29445768)
